MKKs  (MKKs (MAP kinase kinases))
Signalling relations curated in SPIKE. Organism: Homo sapiens.
There are at least 20 MKKKs thatselectively phosphorylate and activate different combinations of the seven MKKs, resulting in a specific activation
profile of members within the five MAPK families.

Family with members: MAP2K5, MKK4/7, MKK3/6, MKK1/2